Theoretical model of the dual function of PAK in regulating intestinal smooth muscle myosin light chain phosphorylation
Biphasic Regulation of Myosin Light Chain Phosphorylation by p21-activated Kinase Modulates Intestinal Smooth Muscle Contractility. Ji Chu, et al. J Biol Chem. 2013 Jan 11;288(2):1200-1213. PMC3543003, F9

Theoretical model of the dual function of PAK in regulating intestinal smooth muscle myosin light chain phosphorylation. A, under physiologic conditions, PAK positively regulates MLC phosphorylation through phosphorylation of MYPT1 at the Thr-696 site. B, under pathologic conditions, overstimulated PAK switches its signaling to a different pathway, which negatively regulates MLC phosphorylation via decreased MYPT1 phosphorylation at both the Thr-696 and Thr-853 sites.
